MNXR146351: 2'-deoxyuridine 5'-triphosphate:oxydized-thioredoxin 2'-oxidoreductase

Reaction: UTP + Thioredoxin = dUTP + Thioredoxin disulfide + H2O
Mass and charge balanced.
Compounds:
- UTP (MNXM1101474; chebi:46398), C9H11N2O15P3, charge -4, SMILES O=C1C=CN([C@@H]2O[C@H](COP(=O)([O-])OP(=O)([O-])OP(=O)([O-])[O-])[C@@H](O)[C@H]2O)C(=O)N1
- Thioredoxin (MNXM741334; keggC:C00342), C10H14N4O4S2*4, charge 0, SMILES [*]N[C@@H](CS)C(=O)N[C@@H]([*])C(=O)N[C@@H]([*])C(=O)N[C@@H](CS)C([*])=O
- dUTP (MNXM452; chebi:61555), C9H11N2O14P3, charge -4, SMILES O=C1C=CN([C@H]2C[C@H](O)[C@@H](COP(=O)([O-])OP(=O)([O-])OP(=O)([O-])[O-])O2)C(=O)N1
- Thioredoxin disulfide (MNXM729077; keggC:C00343), C10H12N4O4S2*4, charge 0, SMILES [*]N[C@H]1CSSC[C@@H](C([*])=O)NC(=O)[C@H]([*])NC(=O)[C@H]([*])NC1=O
- H2O (WATER; mnx:WATER), H2O, charge 0, SMILES [H]O[H]
EC numbers: 1.17.4.2 (ribonucleoside-triphosphate reductase (thioredoxin))

The same reaction in each source database:
- KEGG R02023 (2'-deoxyuridine 5'-triphosphate:oxydized-thioredoxin 2'-oxidoreductase): dUTP + Thioredoxin disulfide + H2O <=> UTP + Thioredoxin
